Causal activity model. Organism: Saccharomyces cerevisiae S288C.

Other statements:
- BNA4 (located in peroxisome) [direct assay: PMID 36164978]

Gene products: BNA4

Model: enabled by BNA4 Scer